naringin
Mus musculus, Comparative Toxicogenomics Database, MeSH C005274

Naringin results in increased expression of mRNA:
- Bglap, Bmp2, Fos, Jun, Spp1 (PMID 18495116)
- Col1a1, Runx2 (PMID 21741227)

Naringin affects the expression of mRNA:
- Cxcl2, Icam1, Nos2, Ptgs2, Stat3, Tgfb1 (PMID 25117567)
- Ifng (PMID 16945185)

Naringin affects the expression of protein:
- Il10, Il2, Il4, Il6, Ptgs2, Stat3, Tnf (PMID 25117567)

Naringin results in decreased expression of mRNA:
- Acp5, Ctsk, Tnfrsf11a (PMID 24376342)
- Bmp3 (PMID 18495116)

Naringin results in increased expression of protein:
- Bglap, Bmp2, Spp1 (PMID 18495116)

Naringin results in increased activity of protein:
- Gpx1, Hmox1 (PMID 23603004)

Naringin affects the degradation of protein:
- Nfkbia (PMID 25117567)

Interactions in context:
- [naringin co-treated with Dietary Fats] results in decreased expression of ACACA mRNA (PMID 22198281)
- naringin inhibits the reaction [Dietary Fats results in decreased expression of ACOX1 mRNA] (PMID 22198281)
- naringin inhibits the reaction [Polymethyl Methacrylate analog results in increased expression of and results in increased activity of ACP5 protein] (PMID 24376342)
- naringin inhibits the reaction [[TNFSF11 protein co-treated with CSF1R protein] results in increased expression of ACP5 mRNA] (PMID 21835177)
- naringin inhibits the reaction [Dietary Fats results in decreased expression of ADIPOQ protein] (PMID 22198281)
- naringin inhibits the reaction [Acetaminophen results in decreased expression of AKR7A5 protein] (PMID 35166444)
- naringin inhibits the reaction [Dexamethasone results in decreased phosphorylation of AKT1 protein] (PMID 30878453)
- naringin inhibits the reaction [Dexamethasone results in increased expression of AKT1 mRNA] (PMID 30878453)
- naringin inhibits the reaction [[Vehicle Emissions results in increased abundance of Particulate Matter] which results in decreased expression of AQP1 mRNA] (PMID 31301536)
- naringin inhibits the reaction [[Vehicle Emissions results in increased abundance of Particulate Matter] which results in decreased expression of AQP1 protein] (PMID 31301536)
- naringin inhibits the reaction [[Vehicle Emissions results in increased abundance of Particulate Matter] which results in decreased expression of AQP5 mRNA] (PMID 31301536)
- naringin inhibits the reaction [[Vehicle Emissions results in increased abundance of Particulate Matter] which results in decreased expression of AQP5 protein] (PMID 31301536)
- naringin inhibits the reaction [[TNFSF11 protein co-treated with CSF1R protein] results in increased expression of ATP6V0D2 mRNA] (PMID 21835177)
- naringin inhibits the reaction [Dexamethasone results in increased phosphorylation of BAD protein] (PMID 30878453)
- CHAC2 protein promotes the reaction [naringin inhibits the reaction [Acetaminophen results in increased expression of BAX protein]] (PMID 35166444, 35179299)
- naringin inhibits the reaction [Acetaminophen results in increased expression of BAX protein] (PMID 35166444, 35179299)
- naringin inhibits the reaction [Dexamethasone results in increased expression of BAX protein] (PMID 30878453)
- naringin inhibits the reaction [Doxorubicin results in decreased expression of BAX protein] (PMID 36811345)
- NFE2L2 protein promotes the reaction [naringin inhibits the reaction [Acetaminophen results in increased expression of BAX protein]] (PMID 35166444, 35179299)
- CHAC2 protein promotes the reaction [naringin inhibits the reaction [Acetaminophen results in decreased expression of BCL2 protein]] (PMID 35166444, 35179299)
- naringin inhibits the reaction [Acetaminophen results in decreased expression of BCL2 protein] (PMID 35166444, 35179299)
- naringin inhibits the reaction [Dexamethasone results in decreased expression of BCL2 protein] (PMID 30878453)
- naringin inhibits the reaction [Doxorubicin results in decreased expression of BCL2 protein] (PMID 36811345)
- NFE2L2 protein promotes the reaction [naringin inhibits the reaction [Acetaminophen results in decreased expression of BCL2 protein]] (PMID 35166444, 35179299)
- 2-(4-morpholinyl)-8-phenyl-4H-1-benzopyran-4-one inhibits the reaction [naringin promotes the reaction [FOS protein binds to BMP2 promoter]] (PMID 18495116)
- 2-(4-morpholinyl)-8-phenyl-4H-1-benzopyran-4-one inhibits the reaction [naringin promotes the reaction [JUN protein binds to BMP2 promoter]] (PMID 18495116)
- FOS protein affects the reaction [naringin results in increased expression of BMP2 mRNA] (PMID 18495116)
- FOS protein affects the reaction [naringin results in increased expression of BMP2 protein] (PMID 18495116)
- JUN protein affects the reaction [naringin results in increased expression of BMP2 mRNA] (PMID 18495116)
- JUN protein affects the reaction [naringin results in increased expression of BMP2 protein] (PMID 18495116)
- naringin promotes the reaction [FOS protein binds to BMP2 promoter] (PMID 18495116)
- naringin promotes the reaction [JUN protein binds to BMP2 promoter] (PMID 18495116)
- naringin inhibits the reaction [[TNFSF11 protein co-treated with CSF1R protein] results in increased expression of CALCR mRNA] (PMID 21835177)
- naringin inhibits the reaction [Acetaminophen results in increased cleavage of CASP3 protein] (PMID 35166444)
- naringin inhibits the reaction [Acetaminophen results in increased expression of CASP3 protein] (PMID 35166444)
- naringin inhibits the reaction [Acetaminophen results in increased expression of CASP3 protein modified form] (PMID 35179299)
- naringin inhibits the reaction [Dexamethasone results in increased cleavage of CASP3 protein] (PMID 30878453)
- naringin inhibits the reaction [Doxorubicin results in decreased expression of CASP3 protein] (PMID 36811345)
- naringin inhibits the reaction [Dietary Fats results in decreased activity of CAT protein] (PMID 22198281)
- naringin inhibits the reaction [Doxorubicin results in decreased expression of CAT protein] (PMID 36811345)
- naringin inhibits the reaction [Ferric Compounds results in decreased activity of CAT protein] (PMID 21345335)
- naringin inhibits the reaction [Nanotubes, Carbon results in decreased activity of CAT protein] (PMID 29658312)
- naringin inhibits the reaction [lipopolysaccharide, E coli O55-B5 results in increased expression of CCL2 mRNA] (PMID 22965302)
- naringin inhibits the reaction [lipopolysaccharide, E coli O55-B5 results in increased secretion of CCL2 protein] (PMID 22965302)
- naringin inhibits the reaction [lipopolysaccharide, E coli O55-B5 results in increased expression of CCL3 mRNA] (PMID 22965302)
- naringin inhibits the reaction [lipopolysaccharide, E coli O55-B5 results in increased secretion of CCL3 protein] (PMID 22965302)
- naringin inhibits the reaction [Dexamethasone results in increased expression of CCND1 mRNA] (PMID 30878453)
- naringin inhibits the reaction [[Vehicle Emissions results in increased abundance of Particulate Matter] which results in decreased expression of CFTR mRNA] (PMID 31301536)
- naringin inhibits the reaction [[Vehicle Emissions results in increased abundance of Particulate Matter] which results in decreased expression of CFTR protein] (PMID 31301536)
- CHAC2 protein promotes the reaction [naringin inhibits the reaction [Acetaminophen results in decreased expression of SOD2 protein]] (PMID 35166444, 35179299)
- CHAC2 protein promotes the reaction [naringin inhibits the reaction [Acetaminophen results in increased expression of JUN protein]] (PMID 35166444)
- CHAC2 protein promotes the reaction [naringin promotes the reaction [Acetaminophen results in increased expression of HMOX1 protein]] (PMID 35166444, 35179299)
- CHAC2 protein promotes the reaction [naringin promotes the reaction [Acetaminophen results in increased expression of NFE2L2 protein]] (PMID 35166444, 35179299)
- naringin inhibits the reaction [Acetaminophen results in decreased expression of CHAC2 protein] (PMID 35166444, 35179299)
- [Dietary Fats co-treated with naringin] results in decreased expression of CPT1A mRNA (PMID 22198281)
- naringin inhibits the reaction [[TNFSF11 protein co-treated with CSF1R protein] results in increased expression of CTSK mRNA] (PMID 21835177)
- naringin inhibits the reaction [lipopolysaccharide, E coli O55-B5 results in increased expression of CXCL15 mRNA] (PMID 22965302)
- naringin inhibits the reaction [lipopolysaccharide, E coli O55-B5 results in increased secretion of CXCL15 protein] (PMID 22965302)
- naringin inhibits the reaction [Dietary Fats results in increased expression of FABP4 mRNA] (PMID 22198281)
- naringin affects the reaction [LEPR protein affects the activity of FASN protein] (PMID 16427799)
- naringin inhibits the reaction [Dietary Fats results in increased expression of FASN mRNA] (PMID 22198281)
- naringin affects the reaction [LEPR protein affects the expression of G6PC1 mRNA] (PMID 16427799)
- naringin inhibits the reaction [Dietary Fats results in increased expression of G6PC1 mRNA] (PMID 22198281)
- naringin affects the reaction [LEPR protein affects the activity of G6PD protein] (PMID 16427799)
- naringin affects the reaction [LEPR protein affects the expression of GCK mRNA] (PMID 16427799)
- naringin inhibits the reaction [Acetaminophen results in increased secretion of GOT1 protein] (PMID 35166444)
- naringin inhibits the reaction [Acetaminophen results in increased secretion of GPT protein] (PMID 35166444)
- naringin inhibits the reaction [Doxorubicin results in increased expression of GPT protein] (PMID 36811345)
- naringin affects the reaction [LEPR protein affects the activity of HMGCR protein] (PMID 16427799)
- naringin inhibits the reaction [Doxorubicin results in decreased expression of HMOX1 protein] (PMID 36811345)
- naringin inhibits the reaction [Paraquat results in decreased expression of HMOX1 mRNA] (PMID 23603004)
- naringin inhibits the reaction [Paraquat results in decreased expression of HMOX1 protein] (PMID 23603004)
- naringin promotes the reaction [Acetaminophen results in increased expression of HMOX1 protein] (PMID 35166444, 35179299)
- NFE2L2 protein promotes the reaction [naringin promotes the reaction [Acetaminophen results in increased expression of HMOX1 protein]] (PMID 35166444, 35179299)
- naringin inhibits the reaction [Acetaminophen results in increased expression of ICAM1 mRNA] (PMID 35166444, 35179299)
- naringin inhibits the reaction [Dexamethasone results in increased expression of IGF1 mRNA] (PMID 30878453)
- naringin inhibits the reaction [Acetaminophen results in increased expression of IL1B mRNA] (PMID 35166444, 35179299)
- naringin inhibits the reaction [Doxorubicin results in increased expression of IL1B mRNA] (PMID 36811345)
- naringin inhibits the reaction [Acetaminophen results in increased expression of IL6 mRNA] (PMID 35166444, 35179299)
- naringin inhibits the reaction [Doxorubicin results in increased expression of IL6 mRNA] (PMID 36811345)
- naringin inhibits the reaction [Lipopolysaccharides results in increased expression of IL6 mRNA] (PMID 16137700)
- naringin inhibits the reaction [Nanotubes, Carbon inhibits the reaction [Glucose results in increased secretion of INS1 protein]] (PMID 29658312)
- naringin promotes the reaction [Glucose results in increased secretion of INS1 protein] (PMID 29658312)
- naringin inhibits the reaction [Dietary Fats results in decreased phosphorylation of IRS1 protein] (PMID 22198281)
- naringin inhibits the reaction [Acetaminophen results in increased expression of JUN protein] (PMID 35166444)
- NFE2L2 protein promotes the reaction [naringin inhibits the reaction [Acetaminophen results in increased expression of JUN protein]] (PMID 35166444)
- naringin inhibits the reaction [Doxorubicin results in decreased expression of KEAP1 protein] (PMID 36811345)
- naringin inhibits the reaction [Dietary Fats results in increased expression of LEP protein] (PMID 22198281)
- naringin affects the reaction [LEPR protein affects the abundance of Glucose] (PMID 16427799)
- naringin affects the reaction [LEPR protein affects the expression of PCK1 mRNA] (PMID 16427799)
- naringin affects the reaction [LEPR protein affects the expression of PPARG protein] (PMID 16427799)
- naringin affects the reaction [LEPR protein affects the expression of SLC2A2 protein] (PMID 16427799)
- naringin affects the reaction [LEPR protein affects the expression of SLC2A4 protein] (PMID 16427799)
- naringin inhibits the reaction [Dietary Fats results in increased phosphorylation of MAPK1 protein] (PMID 22198281)
- naringin inhibits the reaction [lipopolysaccharide, E coli O55-B5 results in increased phosphorylation of MAPK1 protein] (PMID 22965302)
- naringin inhibits the reaction [TNFSF11 protein results in increased phosphorylation of MAPK1 protein] (PMID 21835177)
- naringin inhibits the reaction [Dietary Fats results in increased phosphorylation of MAPK10 protein] (PMID 22198281)
- naringin inhibits the reaction [Dietary Fats results in increased phosphorylation of MAPK3 protein] (PMID 22198281)
- naringin inhibits the reaction [lipopolysaccharide, E coli O55-B5 results in increased phosphorylation of MAPK3 protein] (PMID 22965302)
- naringin inhibits the reaction [TNFSF11 protein results in increased phosphorylation of MAPK3 protein] (PMID 21835177)
- naringin inhibits the reaction [Dietary Fats results in increased phosphorylation of MAPK8 protein] (PMID 22198281)
- naringin inhibits the reaction [Dietary Fats results in increased phosphorylation of MAPK9 protein] (PMID 22198281)
- naringin inhibits the reaction [Paraquat results in increased expression of MMP9 mRNA] (PMID 23603004)
- naringin inhibits the reaction [Paraquat results in increased expression of MMP9 protein] (PMID 23603004)
- naringin inhibits the reaction [[Vehicle Emissions results in increased abundance of Particulate Matter] which results in increased secretion of MUC5AC protein] (PMID 31301536)
- naringin inhibits the reaction [Doxorubicin results in decreased expression of NFE2L2 protein] (PMID 36811345)
- naringin promotes the reaction [Acetaminophen results in increased expression of NFE2L2 protein] (PMID 35166444, 35179299)
- NFE2L2 protein promotes the reaction [naringin inhibits the reaction [Acetaminophen results in decreased expression of SOD2 protein]] (PMID 35166444, 35179299)
- NFE2L2 protein promotes the reaction [naringin promotes the reaction [Acetaminophen results in increased expression of NFE2L2 protein]] (PMID 35179299)
- SIRT1 protein affects the reaction [naringin inhibits the reaction [Doxorubicin results in decreased expression of NFE2L2 protein]] (PMID 36811345)
- naringin inhibits the reaction [TNFSF11 protein results in increased degradation of NFKBIA protein] (PMID 21835177)
- naringin inhibits the reaction [Lipopolysaccharides results in increased expression of NOS2 mRNA] (PMID 16137700)
- naringin inhibits the reaction [Dexamethasone results in increased expression of PIK3CA mRNA] (PMID 30878453)
- naringin inhibits the reaction [Dexamethasone results in increased expression of PIK3R1 mRNA] (PMID 30878453)
- naringin inhibits the reaction [Dietary Fats results in decreased expression of PPARA mRNA] (PMID 22198281)
- naringin inhibits the reaction [Dietary Fats results in increased expression of PPARG mRNA] (PMID 22198281)
- naringin inhibits the reaction [Acetaminophen results in increased expression of PTGS2 protein] (PMID 35166444, 35179299)
- naringin inhibits the reaction [Doxorubicin results in decreased expression of PTGS2 protein] (PMID 36811345)
- naringin inhibits the reaction [Lipopolysaccharides results in increased expression of PTGS2 mRNA] (PMID 16137700)
- naringin affects the expression of and affects the activity of RELA protein (PMID 25117567)
- naringin inhibits the reaction [lipopolysaccharide, E coli O55-B5 affects the localization of RELA protein] (PMID 22965302)
- naringin inhibits the reaction [Dexamethasone results in decreased expression of RUNX2 protein] (PMID 30878453)
- naringin inhibits the reaction [Doxorubicin results in decreased expression of SIRT1 protein] (PMID 36811345)
- SIRT1 protein affects the reaction [naringin inhibits the reaction [Doxorubicin results in increased expression of TRP53 protein]] (PMID 36811345)
- naringin inhibits the reaction [Acetaminophen results in decreased expression of SOD2 protein] (PMID 35166444, 35179299)
- naringin inhibits the reaction [Doxorubicin results in decreased expression of SOD2 protein] (PMID 36811345)
- naringin inhibits the reaction [Ferric Compounds results in decreased activity of SOD2 protein] (PMID 21345335)
- naringin inhibits the reaction [Dietary Fats results in increased expression of SREBF1 mRNA] (PMID 22198281)
- naringin inhibits the reaction [Paraquat results in increased expression of TGFB1 mRNA] (PMID 23603004)
- naringin inhibits the reaction [Paraquat results in increased expression of TIMP1 mRNA] (PMID 23603004)
- naringin inhibits the reaction [Paraquat results in increased expression of TIMP1 protein] (PMID 23603004)
- naringin inhibits the reaction [Acetaminophen results in increased expression of TNF mRNA] (PMID 35166444, 35179299)
- naringin inhibits the reaction [Dietary Fats results in increased expression of TNF protein] (PMID 22198281)
- naringin inhibits the reaction [Doxorubicin results in increased expression of TNF mRNA] (PMID 36811345)
- naringin inhibits the reaction [Lipopolysaccharides results in increased expression of TNF] (PMID 16137700)
- naringin inhibits the reaction [Lipopolysaccharides results in increased expression of TNF mRNA] (PMID 16137700)
- naringin inhibits the reaction [Paraquat results in increased expression of TNF mRNA] (PMID 23603004)
- naringin inhibits the reaction [Dexamethasone results in decreased expression of TNFRSF11B protein] (PMID 30878453)
- naringin inhibits the reaction [Dexamethasone results in increased expression of TNFRSF11B protein] (PMID 30878453)
- naringin inhibits the reaction [Doxorubicin results in increased expression of TRP53 protein] (PMID 36811345)
- naringin inhibits the reaction [Dietary Fats results in increased expression of UCP2 mRNA] (PMID 22198281)

Effects on cell and tissue processes:
- BMP2 protein affects the reaction [naringin results in increased alkaline phosphatase activity], in Skull, Osteoblasts, Cell Line (PMID 18495116)
- BMP2 protein affects the reaction [naringin results in increased alkaline phosphatase activity], in Skull, Osteoblasts, Cells, Cultured (PMID 18495116)
- naringin results in increased alkaline phosphatase activity, in Skull, Cell Line (PMID 21741227)
- naringin results in increased alkaline phosphatase activity, in Skull, Osteoblasts, Cell Line (PMID 18495116)
- naringin results in increased alkaline phosphatase activity, in Skull, Osteoblasts, Cells, Cultured (PMID 18495116)
- NOG protein inhibits the reaction [naringin results in increased alkaline phosphatase activity], in Skull, Osteoblasts, Cell Line (PMID 18495116)
- NOG protein inhibits the reaction [naringin results in increased alkaline phosphatase activity], in Skull, Osteoblasts, Cells, Cultured (PMID 18495116)
- naringin inhibits the reaction [Dexamethasone results in increased apoptotic process], in Osteocytes, Cell Line (PMID 30878453)
- naringin inhibits the reaction [Doxorubicin results in increased apoptotic process], in Liver, Cell Line (PMID 36811345)
- naringin inhibits the reaction [Doxorubicin results in increased apoptotic process], in Liver (PMID 36811345)
- naringin inhibits the reaction [Etoposide results in increased apoptotic process], in Skull, Osteoblasts, Cell Line (PMID 18495116)
- naringin inhibits the reaction [Etoposide results in increased apoptotic process], in Skull, Osteoblasts, Cells, Cultured (PMID 18495116)
- naringin inhibits the reaction [Hydrogen Peroxide results in increased apoptotic process], in Tumor Cells, Cultured (PMID 15135655)
- naringin inhibits the reaction [TNF protein results in increased apoptotic process], in Skull, Osteoblasts, Cell Line (PMID 18495116)
- naringin inhibits the reaction [TNF protein results in increased apoptotic process], in Skull, Osteoblasts, Cells, Cultured (PMID 18495116)
- ilomastat inhibits the reaction [naringin results in increased cell migration], in Colon, Epithelial Cells (PMID 15231453)
- naringin results in increased cell migration, in Colon, Epithelial Cells (PMID 15231453)
- naringin inhibits the reaction [Dexamethasone results in decreased cell population proliferation], in Osteocytes, Cell Line (PMID 30878453)
- naringin results in increased cell population proliferation, in Skull, Osteoblasts, Cells, Cultured (PMID 18495116)
- naringin results in increased cell population proliferation, in Skull, Osteoblasts, Cell Line (PMID 18495116)
- naringin results in increased cell population proliferation, in Osteocytes, Cell Line (PMID 30878453)
- naringin inhibits the reaction [Doxorubicin results in decreased cellular metabolic process], in Liver, Cell Line (PMID 36811345)
- naringin inhibits the reaction [Nanotubes, Carbon results in decreased cellular metabolic process], in Islets of Langerhans (PMID 29658312)
- naringin results in increased cellular oxidant detoxification, in NIH 3T3 Cells (PMID 30512238)
- naringin results in decreased cellular response to UV-B, in NIH 3T3 Cells (PMID 30512238)
- [naringin results in decreased cellular response to UV-B] which results in decreased DNA modification, in NIH 3T3 Cells (PMID 30512238)
- [[naringin results in decreased cellular response to UV-B] which results in decreased DNA modification] which results in decreased abundance of 8-hydroxyguanine, in NIH 3T3 Cells (PMID 30512238)
- [naringin results in decreased cellular response to UV-B] which results in decreased expression of IL10 protein, in NIH 3T3 Cells (PMID 30512238)
- [naringin results in decreased cellular response to UV-B] which results in decreased expression of IL6 protein, in NIH 3T3 Cells (PMID 30512238)
- [naringin results in decreased cellular response to UV-B] which results in decreased expression of PTGS2 protein, in NIH 3T3 Cells (PMID 30512238)
- [naringin results in decreased cellular response to UV-B] which results in decreased expression of TNF protein, in NIH 3T3 Cells (PMID 30512238)
- [naringin results in decreased cellular response to UV-B] which results in decreased glutathione metabolic process, in NIH 3T3 Cells (PMID 30512238)
- [[naringin results in decreased cellular response to UV-B] which results in decreased glutathione metabolic process] which results in increased abundance of Glutathione, in NIH 3T3 Cells (PMID 30512238)
- [naringin results in decreased cellular response to UV-B] which results in decreased lipid oxidation, in NIH 3T3 Cells (PMID 30512238)
- [[naringin results in decreased cellular response to UV-B] which results in decreased lipid oxidation] which results in decreased abundance of Malondialdehyde, in NIH 3T3 Cells (PMID 30512238)
- [naringin results in decreased cellular response to UV-B] which results in decreased negative regulation of cell population proliferation, in NIH 3T3 Cells (PMID 30512238)
- [naringin results in decreased cellular response to UV-B] which results in decreased negative regulation of glutathione peroxidase activity, in NIH 3T3 Cells (PMID 30512238)
- [naringin results in decreased cellular response to UV-B] which results in decreased negative regulation of superoxide dismutase activity, in NIH 3T3 Cells (PMID 30512238)
- [naringin results in decreased cellular response to UV-B] which results in decreased phosphorylation of MAPK3 protein, in NIH 3T3 Cells (PMID 30512238)
- [naringin results in decreased cellular response to UV-B] which results in decreased phosphorylation of MAPK8 protein, in NIH 3T3 Cells (PMID 30512238)
- [naringin results in decreased cellular response to UV-B] which results in decreased phosphorylation of MAPK9 protein, in NIH 3T3 Cells (PMID 30512238)
- [naringin results in decreased cellular response to UV-B] which results in decreased positive regulation of apoptotic process, in NIH 3T3 Cells (PMID 30512238)
- [naringin results in decreased cellular response to UV-B] which results in decreased positive regulation of p38MAPK cascade, in NIH 3T3 Cells (PMID 30512238)
- [naringin results in decreased cellular response to UV-B] which results in decreased positive regulation of reactive oxygen species biosynthetic process, in NIH 3T3 Cells (PMID 30512238)
- [naringin results in decreased cellular response to UV-B] which results in increased activity of CAT protein, in NIH 3T3 Cells (PMID 30512238)
- [naringin results in decreased cellular response to UV-B] which results in increased cytoplasmic sequestering of NF-kappaB, in NIH 3T3 Cells (PMID 30512238)
- [naringin results in decreased cellular response to UV-B] which results in increased expression of PPARG mRNA, in NIH 3T3 Cells (PMID 30512238)
- [naringin results in decreased cellular response to UV-B] which results in increased expression of PPARG protein, in NIH 3T3 Cells (PMID 30512238)
- [naringin results in decreased cellular response to UV-B] which results in increased positive regulation of mitochondrial membrane potential, in NIH 3T3 Cells (PMID 30512238)
- naringin inhibits the reaction [Dietary Fats results in decreased glutathione biosynthetic process], in Liver (PMID 22198281)
- naringin inhibits the reaction [Acetaminophen results in increased glutathione metabolic process], in Liver (PMID 35179299)
- naringin inhibits the reaction [[Acetaminophen results in increased glutathione metabolic process] which results in decreased abundance of Glutathione], in Liver (PMID 35179299)
- naringin inhibits the reaction [[Doxorubicin affects glutathione metabolic process] which results in decreased abundance of Glutathione], in Liver (PMID 36811345)
- naringin inhibits the reaction [[Nanotubes, Carbon affects glutathione metabolic process] which results in decreased abundance of Glutathione], in Islets of Langerhans (PMID 29658312)
- naringin inhibits the reaction [Dietary Fats results in decreased glutathione peroxidase activity], in Liver (PMID 22198281)
- naringin inhibits the reaction [Nanotubes, Carbon results in decreased glutathione peroxidase activity], in Islets of Langerhans (PMID 29658312)
- naringin inhibits the reaction [Paraquat affects leukocyte migration involved in inflammatory response], in Lung (PMID 23603004)
- naringin inhibits the reaction [[Nanotubes, Carbon affects lipid catabolic process] which results in increased abundance of Malondialdehyde], in Islets of Langerhans (PMID 29658312)
- naringin inhibits the reaction [Acetaminophen results in increased lipid oxidation], in Liver (PMID 35179299)
- naringin inhibits the reaction [[Acetaminophen results in increased lipid oxidation] which results in increased abundance of Malondialdehyde], in Liver (PMID 35179299)
- naringin inhibits the reaction [[Doxorubicin results in increased lipid oxidation] which results in increased abundance of Malondialdehyde], in Liver (PMID 36811345)
- naringin inhibits the reaction [[TNFSF11 protein co-treated with CSF1R protein] results in increased multinuclear osteoclast differentiation], in Bone Marrow, Macrophages, Cells, Cultured (PMID 21835177)
- naringin inhibits the reaction [Acetaminophen results in increased negative regulation of superoxide dismutase activity], in Liver (PMID 35179299)
- naringin inhibits the reaction [Lipopolysaccharides results in increased nitric oxide biosynthetic process] (PMID 16137700)
- naringin inhibits the reaction [Lipopolysaccharides results in increased nitric oxide biosynthetic process], in Macrophages, Cell Line, Tumor (PMID 16137700)
- naringin inhibits the reaction [Dexamethasone results in decreased ossification], in Osteoblasts, Cell Line (PMID 30878453)
- naringin inhibits the reaction [Dexamethasone results in decreased osteoclast differentiation], in RAW 264.7 Cells (PMID 30878453)
- naringin inhibits the reaction [Acetaminophen results in increased positive regulation of apoptotic process] (PMID 35179299)
- naringin inhibits the reaction [Acetaminophen results in increased positive regulation of apoptotic process], in Liver (PMID 35166444)
- naringin inhibits the reaction [Paraquat affects positive regulation of neutrophil migration], in Lung (PMID 23603004)
- naringin affects positive regulation of superoxide dismutase activity, in Lung (PMID 23603004)
- naringin inhibits the reaction [[Doxorubicin affects reactive oxygen species metabolic process] which results in increased abundance of Reactive Oxygen Species], in Liver, Cell Line (PMID 36811345)
- naringin inhibits the reaction [[Nanotubes, Carbon affects reactive oxygen species metabolic process] which results in increased abundance of Reactive Oxygen Species], in Islets of Langerhans (PMID 29658312)
- naringin inhibits the reaction [Nanotubes, Carbon affects regulation of mitochondrial membrane potential], in Islets of Langerhans, Mitochondria (PMID 29658312)
- naringin inhibits the reaction [Paraquat results in increased response to oxidative stress], in Lung (PMID 23603004)
- naringin inhibits the reaction [Dietary Fats results in decreased superoxide dismutase activity], in Liver (PMID 22198281)
- naringin inhibits the reaction [Nanotubes, Carbon results in decreased superoxide dismutase activity], in Islets of Langerhans (PMID 29658312)
- naringin affects the reaction [LEPR protein affects triglyceride biosynthetic process], in Plasma (PMID 16427799)
- naringin affects the reaction [LEPR protein affects triglyceride biosynthetic process], in Liver (PMID 16427799)
